Acetyl-CoA biosynthesis in Nitratidesulfovibrio vulgaris (strain DSM 19637 / Miyazaki F) (Desulfovibrio vulgaris)

Class: Metabolic intermediate biosynthesis

Sub-pathway: acetyl-CoA from acetate
Step 1 of 2: Acetate kinase, gene ackA (DvMF_1865), UniProt B8DMG5, EC 2.7.2.1
  acetate + ATP = acetyl phosphate + ADP [RHEA:11352]
  Cofactors: Mg(2+), Mn(2+)
  Location: Cytoplasm
  Evidence for the pathway: by sequence model
